Regulon: glmS regulon
Species: Bacillus licheniformis DSM 13
Database: RegPrecise 3
Biological process: Amino sugar metabolism
Effector: Glucosamine-6-phosphate
Regulator family: RF00234
Regulog: glmS - Bacillales
Regulator type: RNA regulatory element
Size: 1 genes in 1 operons
Method: comparative genomics reconstruction; positions are relative to the first gene's start codon

Regulated operons:
- glmS. Element: TTATAGTTATAGCGC... at -268 (score 134). Genes: glmS (BLi00204): Glucosamine--fructose-6-phosphate aminotransferase [isomerizing] (EC 2.6.1.16).
